AMP biosynthesis via salvage pathway in Deinococcus geothermalis (strain DSM 11300 / CIP 105573 / AG-3a)

Class: Purine metabolism

Sub-pathway: AMP from ADP
Step 1 of 1: Adenylate kinase, gene adk (Dgeo_1846), UniProt Q1IX93, EC 2.7.4.3
  AMP + ATP = 2 ADP [RHEA:12973]
  Location: Cytoplasm
  Function: Catalyzes the reversible transfer of the terminal phosphate group between ATP and AMP. Plays an important role in cellular energy homeostasis and in adenine nucleotide metabolism.
  Evidence for the pathway: by sequence model
